Organism: Homo sapiens
Source: CollecTRI2 (part 5 of 7)
Regulator class: DNA-binding transcription factor
Content: signed links from curated resources and from text mining of abstracts (ExTRI2); counts in brackets are statements of an increase or a decrease

Activated targets, continued:
- CCNA2: ExTRI2 (3 up, 0 down); PMID 21764057, 36283853, 12640121
- GFAP: ExTRI2 (10 up, 2 down); PMID 16516312, 18055541, 24488095, 31138231, 35386692, 16672668, 24905175, 28236278 and 5 more
- ZNF580 (zinc finger protein 580): ExTRI2 (3 up, 0 down); PMID 21830064
- PIK3CA: ExTRI2; PMID 37687774, 18335034, 29169370, 33400797
- NAMPT: ExTRI2 (9 up, 3 down); PMID 16701870, 21694775, 21664630, 24459190, 23670349, 22186408
- CDKN1C: ExTRI2; PMID 36283853
- AGT: ExTRI2 (18 up, 0 down); PMID 16037294, 23407882, 21282554, 19193728, 2174352, 25148826, 10828755, 1707127 and 8 more
- HRAS: ExTRI2; PMID 1598201, 8406494, 29858072
- NUP62: ExTRI2 (7 up, 0 down); PMID 28082672, 36581625, 27308507, 22264792, 28574503, 34488443, 9762895, 17395976 and 2 more
- EPAS1: ExTRI2 (13 up, 0 down); PMID 27373423, 34342085, 31251999, 26647960, 30405206, 29747385, 23713977, 30096845 and 5 more
- FASLG: ExTRI2 (86 up, 2 down); PMID 30003828, 10508269, 20203265, 25261795, 9873041, 10092076, 9759866, 9525905 and 60 more
- ST8SIA1: ExTRI2 (4 up, 0 down); PMID 29698439, 23626833
- STMN1: ExTRI2; PMID 34190011
- USP46: ExTRI2; PMID 35150316
- CD209: ExTRI2; PMID 22675249, 12957386, 27792919
- CXCL2 (C-X-C motif chemokine ligand 2): ExTRI2 (23 up, 1 down); PMID 33979551, 24728725, 27754355, 28855340, 16227229, 17363596, 7688736, 14742634 and 23 more
- TNFAIP1: ExTRI2; PMID 33159672, 17180352
- PLIN1: ExTRI2 (2 up, 0 down); PMID 24219284, 17272828
- TANK (TRAF family member associated NFKB activator): NTNU Curated; PMID 23771139
- F7: ExTRI2; PMID 12697128
- FSHR: ExTRI2 (2 up, 0 down); PMID 31102283, 34971586
- IGKV1D-27: ExTRI2; PMID 32501543
- FGG: ExTRI2; PMID 17543500, 25265579
- TMPRSS2: ExTRI2; PMID 35817244
- BMP7: ExTRI2; PMID 28885620
- CCR1: ExTRI2 (3 up, 0 down); PMID 11967342, 17546589, 14764702
- NTF3: ExTRI2 (3 up, 0 down); PMID 23185507, 31246323
- PGLYRP1: ExTRI2 (3 up, 0 down); PMID 18035491, 15839897
- HK2: ExTRI2 (4 up, 0 down); PMID 29696133, 33718248, 38044588, 36264688, 23866118
- ADAMTS7: ExTRI2 (3 up, 0 down); PMID 27516213, 23928557
- MAPK1: ExTRI2 (7 up, 2 down); PMID 30628717, 29758494, 22174449, 26935541, 19135439, 25337569, 23423712, 29789542 and 2 more
- LGALS4 (galectin 4): ExTRI2; PMID 19110719
- STX2: ExTRI2 (3 up, 0 down); PMID 29855462, 12164866
- CXCR1: ExTRI2 (6 up, 1 down); PMID 24770886, 17533374, 37567327, 37207443, 32248596, 29256349, 22157716
- MIR802: ExTRI2 (2 up, 0 down); PMID 24867318, 30074824
- CDK6: ExTRI2, TRRUST, DoRothEA_A (6 up, 2 down); PMID 18504428, 36254600, 15176996, 32645343, 28127258
- ZNF202: ExTRI2; PMID 26922321, 22498566
- PPP1R14A: ExTRI2 (5 up, 0 down); PMID 23275439, 25031021
- CCNE2: ExTRI2; PMID 23181557
- CYP3A7: ExTRI2; PMID 19275551, 11495920
- NRP2: ExTRI2 (2 up, 0 down); PMID 29671604, 37946610
- CEBPA: ExTRI2 (2 up, 1 down); PMID 19027873, 32664684, 34658787, 31837323, 36463340, 12736252, 33093650, 19454717
- GJA3: ExTRI2 (2 up, 0 down); PMID 20110337
- CXCR3 (C-X-C motif chemokine receptor 3): ExTRI2 (5 up, 0 down); PMID 30177620, 15249208
- FAS: ExTRI2, NTNU Curated (50 up, 8 down); PMID 22669972, 12398896, 16784892, 23604035, 29526802, 15382040, 22653339, 21278794 and 42 more
- AKT3: ExTRI2; PMID 31383783
- IL18: ExTRI2 (40 up, 1 down); PMID 30586414, 27082857, 12684057, 33790996, 17399992, 20630610, 20538003, 15963597 and 30 more
- RASGEF1B (RasGEF domain family member 1B): ExTRI2 (3 up, 0 down); PMID 32866686
- ACE2: ExTRI2 (6 up, 3 down); PMID 34171382, 32913304, 33747178, 34867400, 35817244, 32463098
- BRCA1 (BRCA1 DNA repair associated): ExTRI2 (2 up, 1 down); PMID 24040035, 19934314, 29852322
- MYCN: ExTRI2 (3 up, 0 down); PMID 24213573, 29581860, 20025076
- MMRN1: ExTRI2; PMID 34152691
- LAMA5: ExTRI2; PMID 31064120
- NOS3: ExTRI2 (23 up, 22 down); PMID 24769202, 32702443, 11996947, 23266106, 16157693, 17644577, 26603529, 30279269 and 27 more
- MIR375: ExTRI2 (4 up, 1 down); PMID 29516639, 28119452, 29529473, 31164956
- USP7: ExTRI2; PMID 35150316
- NEAT1: ExTRI2 (4 up, 0 down); PMID 29788922, 29138341, 30362505
- CEMIP: ExTRI2 (6 up, 0 down); PMID 22970280, 33473125, 32365591, 25366117
- POU2AF1: ExTRI2 (3 up, 0 down); PMID 26361887, 23293002
- ADIPOQ: ExTRI2 (6 up, 0 down); PMID 28946816, 29509263, 19109202, 19013780, 26656720, 26687459, 29037210, 20581092
- IL12B: ExTRI2, CytReg (75 up, 12 down); PMID 17579043, 17982049, 12874241, 9421488, 11006016, 9497375, 11913532, 12429647 and 80 more
- ACTN1: ExTRI2; PMID 33039053, 25844669
- MIR429: ExTRI2; PMID 34094673
- PELI1: ExTRI2 (2 up, 0 down); PMID 20167875, 29860626, 36646143
- STAT5B (signal transducer and activator of transcription 5B): ExTRI2; PMID 20682794
- TARDBP: ExTRI2; PMID 35713704
- CCND2: ExTRI2, TRRUST, DoRothEA_A (18 up, 0 down); PMID 18504428, 22859062, 14978074, 11313274, 21790895, 21637860, 28127258, 11314046 and 8 more
- RNF183: ExTRI2 (2 up, 1 down); PMID 35715412, 35121737
- TAL1: ExTRI2; PMID 18495761
- ETV6: ExTRI2; PMID 35306921
- KDM6B: ExTRI2 (4 up, 0 down); PMID 29254296, 18650421, 28487543, 22252741, 38055393
- SULT1E1: ExTRI2 (2 up, 0 down); PMID 26259151, 32158360
- AIRE: ExTRI2, GEREDB (3 up, 0 down); PMID 17039258
- HSPB6: ExTRI2; PMID 32133213
- RAD51AP1: ExTRI2; PMID 37962862
- MDM4: ExTRI2; PMID 22338177, 36337050
- MAP4K4: ExTRI2; PMID 22242189
- CRHR1: ExTRI2; PMID 20233629
- CYP4B1: NTNU Curated; PMID 15048876
- CCNL2: ExTRI2; PMID 17179947
- MIF: ExTRI2 (2 up, 0 down); PMID 35625776, 3882167
- SIRT6: ExTRI2; PMID 32926492
- RNF2: ExTRI2; PMID 34120140
- CCR2 (C-C motif chemokine receptor 2): ExTRI2 (12 up, 2 down); PMID 26799633, 22207688, 24344240, 19166999, 35834956, 29258824, 28409543, 11279141 and 4 more
- IL17C: ExTRI2 (11 up, 0 down); PMID 21628458, 37263138, 29203240, 23892590, 23944933, 36130829, 36865346
- EZH2: ExTRI2 (4 up, 1 down); PMID 25255445, 30716533, 36263173, 36005299, 22593192, 26773042, 19657361
- LINC-ROR: ExTRI2; PMID 36155216
- TBX19: ExTRI2; PMID 10554288
- TNFRSF21: ExTRI2 (4 up, 1 down); PMID 21501873, 28743875, 25730901, 11753679
- BAG3 (BAG cochaperone 3): ExTRI2 (9 up, 0 down); PMID 7207509, 22020323, 27075172, 22302993, 29962275
- FN1: ExTRI2 (63 up, 5 down); PMID 20378855, 24222127, 11027516, 22223884, 17065349, 36316415, 36672142, 18064631 and 45 more
- GLS2: ExTRI2; PMID 37325614
- REL (REL proto-oncogene, NF-kB subunit): ExTRI2 (8 up, 2 down); PMID 21734074, 7935451, 11907233, 8241021, 25472883, 27649781, 29464041, 18334025 and 2 more
- CNR1 (cannabinoid receptor 1): ExTRI2 (3 up, 0 down); PMID 18287809, 21525939, 25704169
- GAL: ExTRI2; PMID 21352816
- NFKB1: ExTRI2 (25 up, 4 down); PMID 9417120, 11112449, 30828084, 1740105, 8454856, 9190210, 7884865, 8793106 and 30 more
- LUM: ExTRI2; PMID 16565384
- MPO (myeloperoxidase): ExTRI2 (3 up, 1 down); PMID 33658823, 29361881, 12064806, 24276753, 31444274
- SCO2: ExTRI2; PMID 21968997
- CTHRC1: ExTRI2; PMID 25263696
- TERT: ExTRI2 (15 up, 1 down); PMID 26389665, 21236599, 26588470, 21106948, 23379415, 35385822, 18541630, 10970902 and 4 more
- GBA2: ExTRI2; PMID 30651583
- OR5B21 (olfactory receptor family 5 subfamily B member 21): ExTRI2; PMID 34917897
- IL17RA: ExTRI2; PMID 21659501
- MT3: ExTRI2; PMID 12673201
- TRIP10: ExTRI2; PMID 15047827
- CSF2: ExTRI2, CytReg (84 up, 4 down); PMID 24899500, 23079711, 21822313, 2406568, 21831442, 31581558, 7789482, 17159986 and 87 more
- EHF: ExTRI2 (2 up, 0 down); PMID 35986089, 18475289
- TNFSF15: ExTRI2 (6 up, 1 down); PMID 15702971, 19815424, 19251437, 27492902, 23642711, 19839006, 28187446, 32114412
- APOH (apolipoprotein H): ExTRI2 (2 up, 0 down); PMID 20665665
- DUOX1 (dual oxidase 1): ExTRI2 (2 up, 0 down); PMID 33658823, 22234502
- SNHG14: ExTRI2; PMID 33505213
- AXL: ExTRI2; PMID 17440102
- MYLK3: ExTRI2 (9 up, 1 down); PMID 31354386, 37815169, 19131801, 25333338, 34251297, 22228679, 18390750, 33759516 and 3 more
- UBE2H: ExTRI2 (2 up, 0 down); PMID 12773487
- MIR372: ExTRI2; PMID 28298306
- ISG20: ExTRI2 (2 up, 0 down); PMID 15064705
- TNFAIP8: ExTRI2 (8 up, 0 down); PMID 30647104, 16455304, 23280553, 14872484, 21969086, 11346652, 32976884, 14724590
- NPPB: ExTRI2 (3 up, 0 down); PMID 21900689, 15837525, 37551283, 10587524
- IGFBP3: ExTRI2 (3 up, 1 down); PMID 27766462, 27563882, 31513316
- REN: ExTRI2 (2 up, 2 down); PMID 15857826, 32213463, 26881238
- DDX20 (DEAD-box helicase 20): ExTRI2; PMID 25083991
- ACSS3: ExTRI2; PMID 37920878
- PRSS8: ExTRI2; PMID 15610243
- PAX7: ExTRI2; PMID 24084740
- EIF4E: ExTRI2 (3 up, 0 down); PMID 26397141, 23467026, 14645512
- CCL7: ExTRI2 (8 up, 1 down); PMID 18418217, 23374966, 12854631, 35470579, 18603409, 33889575
- MIR132: ExTRI2; PMID 30622031
- MYB: ExTRI2 (10 up, 3 down); PMID 10602492, 7706314, 23237561, 11585920, 35060345, 9362453, 11486019, 17659053
- LYPD5: ExTRI2; PMID 27278328
- QPCT: ExTRI2 (2 up, 0 down); PMID 23183267, 28739588, 31534544
- NFKBIB: ExTRI2 (5 up, 0 down); PMID 16792530, 28195197, 15185841, 28448456, 15923614
- TAB2: ExTRI2; PMID 34331613, 25580008
- CD40 (CD40 molecule): ExTRI2 (62 up, 5 down); PMID 19118532, 11751910, 11830590, 17507309, 18187173, 35597525, 19164127, 12799532 and 53 more
- HTRA1: ExTRI2 (2 up, 0 down); PMID 23982886, 36903482
- BGN: ExTRI2 (7 up, 0 down); PMID 15536164, 26550454, 35008869, 9224513, 35743123
- DCST1: ExTRI2; PMID 34414241
- FABP6: ExTRI2; PMID 17909007
- ARHGEF26: ExTRI2; PMID 26764186
- CDK2: ExTRI2 (7 up, 1 down); PMID 21769424, 30289175, 28127258, 18160626, 36283853, 18336468
- SLC38A2: ExTRI2; PMID 36209111
- NGB: ExTRI2 (5 up, 0 down); PMID 22239089, 30010125, 23190172
- CASP9: ExTRI2 (7 up, 2 down); PMID 32225068, 20056115, 31638199, 34910443, 27084536, 16716309, 16046551, 16098144
- PSMD4 (proteasome 26S subunit ubiquitin receptor, non-ATPase 4): ExTRI2; PMID 29899863
- ATF5: ExTRI2 (2 up, 0 down); PMID 36621538, 18832568
- ABCB4 (ATP binding cassette subfamily B member 4): ExTRI2 (3 up, 0 down); PMID 24948812, 11960367, 20051532
- DUOX2: ExTRI2 (9 up, 0 down); PMID 18523147, 23296709, 31548328, 24352801, 33658823, 22234502
- CPB2: ExTRI2; PMID 22217421
- USP24: ExTRI2 (2 up, 0 down); PMID 24286619, 38056575
- BCL11B: ExTRI2; PMID 25613934
- MIR505: ExTRI2; PMID 31768526
- SLC25A1: ExTRI2 (2 up, 0 down); PMID 34831186, 34122722
- B2M (beta-2-microglobulin): ExTRI2, GEREDB (2 up, 0 down); PMID 2196446, 12480693, 15185841
- CKLF: ExTRI2 (2 up, 0 down); PMID 34385606
- AR: ExTRI2 (23 up, 6 down); PMID 26152187, 19628766, 17975021, 12706288, 34984192, 12841583, 28223364, 36982155 and 19 more
- CFHR1: ExTRI2; PMID 35527665
- CCL4L2: ExTRI2 (2 up, 0 down); PMID 19796012, 29806631
- NAB2: ExTRI2; PMID 23287717
- SNCA: ExTRI2 (4 up, 2 down); PMID 30071596, 37199240, 28769786, 34508096, 34454938, 21417633
- ELOVL2: ExTRI2; PMID 37920878
- LPAR1: ExTRI2; PMID 34685560
- MIR17HG: ExTRI2 (2 up, 0 down); PMID 23280137, 20144951
- PERP: ExTRI2; PMID 34649141
- S100A1: ExTRI2 (2 up, 0 down); PMID 35019713, 31885098
- OGDHL: ExTRI2; PMID 38174113
- EOMES: ExTRI2 (5 up, 0 down); PMID 26243725, 28193872, 27324129
- DLGAP5: ExTRI2; PMID 21549688
- SLC7A1: ExTRI2; PMID 19485892
- PF4: ExTRI2; PMID 30267476
- RGCC: ExTRI2; PMID 26134570
- MALAT1 (metastasis associated lung adenocarcinoma transcript 1): ExTRI2 (3 up, 0 down); PMID 27434861, 31042084, 30940658, 31639408, 25844669
- IL10: ExTRI2, NTNU Curated (92 up, 30 down); PMID 18760861, 30176162, 8704212, 15982733, 19766270, 16835236, 23085400, 16413748 and 122 more
- SOX10: ExTRI2; PMID 23392668
- TACSTD2: ExTRI2 (2 up, 0 down); PMID 33705682
- CD3E: ExTRI2; PMID 17195214
- CLDN2: ExTRI2 (7 up, 1 down); PMID 28057758, 30289450, 29597147, 28608828, 28073341
- NCF1: ExTRI2 (6 up, 0 down); PMID 35244380, 18523147, 23527155, 17537988, 26116564, 26866925
- MYOC: ExTRI2 (2 up, 0 down); PMID 26396484
- CAT: ExTRI2 (14 up, 1 down); PMID 11340302, 8625304, 21284490, 18992726, 10094826, 11728812, 37759979, 14669993 and 8 more
- MST1: ExTRI2; PMID 34318610
- CALCA: ExTRI2 (6 up, 0 down); PMID 21352816, 32276265, 15319367, 17481780, 20141542, 38177990
- MIR30B: ExTRI2 (3 up, 0 down); PMID 30522932, 24178239, 20144951
- TLR2: ExTRI2 (72 up, 4 down); PMID 11254708, 11739511, 35189144, 15670752, 18768838, 18664270, 37863662, 22227093 and 56 more
- CEACAM1: ExTRI2 (7 up, 0 down); PMID 30778796, 11306560, 11751883
- IL17RB: ExTRI2 (2 up, 0 down); PMID 25340344, 28421819
- CREB3L3 (cAMP responsive element binding protein 3 like 3): ExTRI2; PMID 25873397
- IL2RA: ExTRI2 (44 up, 2 down); PMID 19064727, 8475098, 11781710, 7905283, 1419905, 16556269, 8152309, 8098618 and 42 more
- EBP: ExTRI2 (3 up, 0 down); PMID 9212164
- KPNA4: ExTRI2; PMID 22622040
- PCDH7: ExTRI2; PMID 12221085
- CD86: ExTRI2 (45 up, 2 down); PMID 15949284, 15895390, 12603604, 19164127, 10910920, 10586028, 19043204, 19498044 and 36 more
- SLC48A1: ExTRI2; PMID 30003828
- MT1M: ExTRI2; PMID 15638028
- ZBP1: ExTRI2; PMID 26648291
- CEBPB: ExTRI2 (4 up, 2 down); PMID 26794446, 12736252, 22134901, 29323736, 20979051, 33299340, 25264740
- NCS1: ExTRI2 (3 up, 0 down); PMID 32239615
- MIR210: ExTRI2 (11 up, 0 down); PMID 37047592, 38175202, 24446066, 23579275, 25341039, 27983913
- H2AJ: ExTRI2; PMID 31906036
- ERAP2: ExTRI2; PMID 20103633
- MIR598: ExTRI2; PMID 29062067
- HGF: ExTRI2 (8 up, 2 down); PMID 24569592, 29844123, 18937212, 33834669, 25906153, 16497877, 18234850, 11112425 and 4 more
- PER2: ExTRI2; PMID 34481895
- MMP7: ExTRI2 (10 up, 1 down); PMID 29249801, 31466523, 28333147, 31299935, 18397859, 26116564, 29731961, 26553362 and 3 more
- BIN1: ExTRI2; PMID 10036185
- TGFB1: ExTRI2 (89 up, 10 down); PMID 31391207, 15925386, 23266891, 29253845, 19502793, 15833861, 19014341, 16565440 and 86 more
- CCNE1: ExTRI2 (3 up, 0 down); PMID 25289861, 25732226, 29044221
- USP9X: ExTRI2 (2 up, 0 down); PMID 35391932, 31216195
- PLA2G6: ExTRI2; PMID 22791165
- ADAM12: ExTRI2 (7 up, 0 down); PMID 20688878, 20176000
- STAT6: ExTRI2; PMID 14530343, 19665768
- ZEB2: ExTRI2 (7 up, 2 down); PMID 28107418, 23185316, 30610554, 21389093, 17823118, 23935876, 19424592, 34421621 and 3 more
- SERPINH1: ExTRI2; PMID 32645972
- CASP8: ExTRI2 (6 up, 3 down); PMID 20154269, 25791937, 20593956, 12219002, 34356509, 28779128, 9733516, 10454539 and 5 more
- SMPD1: ExTRI2; PMID 17944019
- PDGFD: ExTRI2; PMID 23187740
- SEMA4A: ExTRI2 (2 up, 0 down); PMID 26303122, 30685700
- PRKCD: ExTRI2 (7 up, 2 down); PMID 22009151, 16483929, 17109817, 21307242, 30828084, 19782747, 12809676, 33815939
- NFATC1: ExTRI2 (59 up, 2 down); PMID 25179582, 26420323, 34469786, 28088947, 17098490, 34566650, 15765185, 29698379 and 53 more
- CD83: ExTRI2 (17 up, 1 down); PMID 11275263, 19164127, 18755511, 10910920, 12857898, 26129803, 23339870, 19498044 and 8 more
- RPA2: ExTRI2; PMID 28007956
- EFHD2: ExTRI2 (2 up, 0 down); PMID 23700395, 19693767
- NOTCH2: ExTRI2 (2 up, 0 down); PMID 23589286, 26018735, 20643108
- SNORD14A: ExTRI2; PMID 34549982
- IL22: ExTRI2 (8 up, 0 down); PMID 28842466, 29980608, 33178223, 35295139, 21055975, 33152913
- RHOB: ExTRI2 (2 up, 0 down); PMID 22227305, 22869204, 34557203
- CASP3: ExTRI2 (30 up, 11 down); PMID 25910628, 30655851, 31813339, 31864713, 20035051, 21751149, 33280472, 20056115 and 47 more
- BCLAF1: ExTRI2 (3 up, 1 down); PMID 26794446, 29969367, 21454709
- DICER1: ExTRI2; PMID 34658787, 37278925, 33093650, 25823824
- CASR (calcium sensing receptor): ExTRI2 (2 up, 0 down); PMID 33259138, 24176760, 27563892
- CBR1: ExTRI2; PMID 28681587
- KIRREL2: ExTRI2 (4 up, 0 down); PMID 19703278, 21980157
- TACR1: ExTRI2 (12 up, 0 down); PMID 12594338, 12734344, 15390113, 10688037, 20426532, 20007404
- SLC51A: ExTRI2; PMID 26867564
- DMBT1: ExTRI2; PMID 17548659, 20824812
- PANX1: ExTRI2; PMID 32312847
- GH1: ExTRI2 (2 up, 0 down); PMID 8515075, 8482532, 1732723, 8496601
- PCDHB17P: ExTRI2; PMID 34350110
- GLI1: ExTRI2 (3 up, 0 down); PMID 25252859, 27877222, 22809693, 23548480, 35805202, 31949572
- B4GALNT1 (beta-1,4-N-acetyl-galactosaminyltransferase 1): ExTRI2; PMID 36402996
- CALR: ExTRI2; PMID 29679556
- ID2: ExTRI2; PMID 23341364
- FUT2: ExTRI2 (2 up, 0 down); PMID 21365246, 37007789
- NR4A1 (nuclear receptor subfamily 4 group A member 1): ExTRI2 (5 up, 3 down); PMID 30821058, 20978184, 15024051, 25269081, 15964844, 32258036, 16339277, 31834999 and 1 more
- WNT1: ExTRI2 (4 up, 0 down); PMID 18461473, 29065410, 16228287
- CD200: ExTRI2 (4 up, 0 down); PMID 20833375, 26773707, 19386363
- PROM1: ExTRI2 (6 up, 0 down); PMID 24572994, 26154152, 36184801, 27208741, 33576874, 29620292
- NORAD: ExTRI2; PMID 35412486
- MSI1: ExTRI2; PMID 33576874
- CXCL16: ExTRI2 (11 up, 0 down); PMID 29326688, 16410312, 17258089, 29800106, 22278019, 22396537, 30710793, 25345539 and 3 more
- LEF1: ExTRI2 (5 up, 0 down); PMID 17445771, 22436613, 20018240
- ANXA1: ExTRI2 (3 up, 1 down); PMID 22613333, 28285358, 29705927, 18684973
- BANP: ExTRI2; PMID 18981184
- MADCAM1: ExTRI2 (10 up, 0 down); PMID 7724598, 12003644, 19940029, 15483224, 11546645, 21368655
- TIFA: ExTRI2; PMID 38099344
- UPK1B: ExTRI2 (3 up, 0 down); PMID 16354592, 15140401
- MAFF (MAF bZIP transcription factor F): ExTRI2; PMID 33980595
- RICTOR (RPTOR independent companion of MTOR complex 2): ExTRI2 (2 up, 0 down); PMID 26500094
- BMP6: ExTRI2; PMID 24518599
- IKBKB: ExTRI2 (22 up, 2 down); PMID 19728335, 23784082, 28815582, 26859364, 19202066, 34702815, 29758494, 35772362 and 25 more
- CHL1: ExTRI2; PMID 19672967
- IL34: ExTRI2 (9 up, 0 down); PMID 24970360, 22039170, 31621133, 28886491, 22264405, 21181166, 25896238, 28474064
- BIRC7: ExTRI2; PMID 27448305, 24925528, 28617432, 27357419, 26286834
- IL4: ExTRI2 (32 up, 5 down); PMID 15048722, 18395799, 10510379, 16722389, 12516545, 14688382, 15938622, 17425852 and 28 more
- F2: ExTRI2; PMID 15555528
- INHBE: ExTRI2 (2 up, 0 down); PMID 25432175
- SLC51B: ExTRI2; PMID 26867564
- FADD: ExTRI2 (2 up, 0 down); PMID 28779128, 25123132
- CARD8: ExTRI2; PMID 17878386
- AKIRIN2: ExTRI2; PMID 35413928
- LGALS8: ExTRI2; PMID 30597146
- GPX4: ExTRI2 (8 up, 0 down); PMID 16223606, 37765018, 37268653, 38188604, 38034017
- MIR433 (microRNA 433): ExTRI2 (2 up, 0 down); PMID 27449086
- AMH: ExTRI2 (2 up, 1 down); PMID 12917325, 21693691, 15383177
- SOD1: ExTRI2 (3 up, 2 down); PMID 15317858, 37759979, 23318928, 32555166, 32457070, 25996379
- SAA2: ExTRI2 (3 up, 0 down); PMID 9570146, 18175929, 15812237, 20040578
- MIR3151: ExTRI2; PMID 24736457
- GPLD1: ExTRI2; PMID 19478552
- KRT1: ExTRI2; PMID 21068754
- MIR489: ExTRI2; PMID 27793842
- IKBKG: ExTRI2 (3 up, 1 down); PMID 37847185, 17041755, 37436447, 32515250, 23622185, 30561520, 25580008, 28515148 and 1 more
- CCRL2: ExTRI2; PMID 22696441
- MMP13: ExTRI2 (121 up, 6 down); PMID 12133815, 22273691, 10765924, 23473976, 23417988, 35269849, 23232059, 27656654 and 102 more
- TEC: NTNU Curated; PMID 19843184
- CTPS1: ExTRI2; PMID 34281398
- FGFBP1: ExTRI2 (3 up, 2 down); PMID 23104116, 28710602, 24938357
- MB: ExTRI2; PMID 27404455
- STAR: ExTRI2 (2 up, 0 down); PMID 33130150, 31992765
- FABP4 (fatty acid binding protein 4): ExTRI2 (7 up, 1 down); PMID 37553521, 11108735, 26687459, 23048071, 36070137, 26492950, 21406501
- MIR4505: ExTRI2; PMID 29115487
- RASAL2: ExTRI2; PMID 35134322
- BCCIP: ExTRI2; PMID 18440304
- EDNRB: ExTRI2 (2 up, 0 down); PMID 12522118
- ACKR3: ExTRI2 (6 up, 0 down); PMID 23352615, 24325913, 19623653, 20887389, 35165253
- IL6: ExTRI2 (1442 up, 80 down); PMID 17692882, 20507572, 17114467, 11431008, 8052854, 1427600, 19805069, 35405347 and 1499 more
- CP: ExTRI2 (2 up, 0 down); PMID 20727382, 35663475
- FUT3: ExTRI2 (2 up, 0 down); PMID 28973293
- RO60: ExTRI2; PMID 35909659
- KCNN4: ExTRI2 (3 up, 0 down); PMID 31690106, 21725609, 24885636
- MIR503: ExTRI2; PMID 28343379
- INHBB: ExTRI2; PMID 37858201
- PTH: ExTRI2 (3 up, 0 down); PMID 33912936
- NANOG (Nanog homeobox): ExTRI2 (3 up, 0 down); PMID 25348805, 23437124, 34755264, 20882529, 32329191, 30606669
- SRRT: ExTRI2 (2 up, 0 down); PMID 26404762
- ST3GAL3: ExTRI2; PMID 21165949
- GSR: ExTRI2; PMID 33658823
- PLD1: ExTRI2 (16 up, 0 down); PMID 20625243, 22890316, 20188462, 21867678, 23689131, 24103753, 18084005, 20473892
- CALM3: ExTRI2 (6 up, 0 down); PMID 16249517, 20164172, 7513430, 33710297, 17657162, 30388208
- CCR4: ExTRI2; PMID 31972002, 27356745, 28645139
- SOX9: ExTRI2 (12 up, 6 down); PMID 27373423, 35327626, 19254740, 31919137, 34445544, 30915623, 20079164, 22428055 and 12 more
- CARD10: ExTRI2; PMID 34190011, 24985472
- TRPM7: ExTRI2; PMID 31444399
- DEFB1: ExTRI2 (2 up, 1 down); PMID 23870035, 19460328, 28178273
- MIR425: ExTRI2 (7 up, 0 down); PMID 26892417, 24571667, 25154996
- PPP1R1B: ExTRI2 (4 up, 0 down); PMID 27590997, 27789656
- PRF1: NTNU Curated (2 up, 0 down); PMID 12133954, 12700414
- ADAMTS5: ExTRI2 (14 up, 1 down); PMID 28570296, 31840212, 25494317, 31497227, 26438479, 23963448, 16798739, 33155655 and 7 more
- RCAN1: ExTRI2 (4 up, 1 down); PMID 24359503, 35204088, 17641395, 34332425
- MICA: ExTRI2 (2 up, 0 down); PMID 15494508, 22170063, 10852384, 30013574, 25921632, 36754452, 17405908
- TNFRSF8: ExTRI2 (4 up, 0 down); PMID 8630409, 38188299, 14579282, 20511710
- TNFAIP6: ExTRI2 (2 up, 0 down); PMID 37201873, 24646687
- TLR5: ExTRI2; PMID 19303953
- CHST4: ExTRI2; PMID 15294939
- IL5: ExTRI2 (11 up, 2 down); PMID 16722389, 27826963, 23934330, 17040605, 21055975, 11802989, 15039422, 36219746 and 7 more
- FURIN: ExTRI2 (2 up, 0 down); PMID 20980434
- PAPPA: ExTRI2 (3 up, 0 down); PMID 16269458, 22997483
- PLA2G10 (phospholipase A2 group X): ExTRI2; PMID 15157676
- NR4A2: ExTRI2 (10 up, 0 down); PMID 22188298, 11884470, 22674155, 19923853, 27036119, 16339277
- MAFK: ExTRI2; PMID 25059280
- PPP3CA: ExTRI2 (4 up, 1 down); PMID 19950293, 22843790, 21711965, 30128877, 21055460, 15044484
- TNFSF13: NTNU Curated (2 up, 0 down); PMID 22296504
- RPS6KA5: ExTRI2 (3 up, 0 down); PMID 22312446, 22733812, 21420233
- GCLC: ExTRI2 (16 up, 5 down); PMID 35298964, 16076490, 20159942, 13679058, 15485876, 28993271, 9626582, 34889562 and 15 more
- GCH1: ExTRI2 (5 up, 0 down); PMID 15604419, 18423409, 17438682
- BRD4: ExTRI2 (4 up, 1 down); PMID 35002741, 32527308, 30321559, 30300821, 29415456, 27793799
- MACC1 (MET transcriptional regulator MACC1): ExTRI2 (2 up, 0 down); PMID 32670264
- SIX4: ExTRI2; PMID 33046796
- TAP2: ExTRI2; PMID 27650182, 18694960
- MIR640: ExTRI2; PMID 31343104
- IRF9: ExTRI2; PMID 32373385
- IFNA1: ExTRI2 (35 up, 1 down); PMID 22013119, 23431999, 21040977, 24895433, 28376501, 37090696, 2542571, 15858025 and 26 more
- HK3: ExTRI2; PMID 33980323
- RNF115: ExTRI2; PMID 28122985
- PSMB8: ExTRI2; PMID 27650182
- GPIHBP1: ExTRI2; PMID 31002917
- PTGS1: ExTRI2 (7 up, 1 down); PMID 22449386, 19864602, 10964107, 9893042, 9680006, 9520467, 12433922, 33658823
- CCR6: ExTRI2; PMID 25201147
- DEDD: ExTRI2; PMID 11346652
- ATL1: ExTRI2; PMID 26940740
- DKK1 (dickkopf Wnt signaling pathway inhibitor 1): ExTRI2; PMID 32468044, 28579529
- HSPA5 (heat shock protein family A (Hsp70) member 5): ExTRI2 (4 up, 3 down); PMID 30315526, 30968152, 30770792, 37858840, 19736567, 35151644, 34971586, 29849883
- CLDN4: ExTRI2; PMID 37643553
- CXCR4: ExTRI2 (87 up, 7 down); PMID 32881844, 29453972, 12690099, 24511119, 20157762, 25527973, 16840440, 30013077 and 68 more
- HAVCR2: ExTRI2; PMID 31109341
- SLCO3A1 (solute carrier organic anion transporter family member 3A1): ExTRI2 (2 up, 0 down); PMID 24945726, 34971708
- YWHAG: ExTRI2 (3 up, 0 down); PMID 23851690
- ALPP: ExTRI2 (9 up, 4 down); PMID 24810405, 16728240, 29442020, 20004646, 25798067, 35062861, 32722241, 22738794 and 2 more

Regulator: NFKB2 (nuclear factor kappa B subunit 2)
